Ortholog: glyceraldehyde-3-phosphate dehydrogenase (NAD(P)+) (phosphorylating)
KEGG ortholog K00150
Symbol: gap2, gapB
EC: 1.2.1.59

Reactions catalysed:
D-Glyceraldehyde 3-phosphate + Orthophosphate + NAD+ <=> 3-Phospho-D-glyceroyl phosphate + NADH + H+ (R01061)
D-Glyceraldehyde 3-phosphate + Orthophosphate + NADP+ <=> 3-Phospho-D-glyceroyl phosphate + NADPH + H+ (R01063)

Pathways:
Glycolysis / Gluconeogenesis (map00010)
Carbon fixation in photosynthetic organisms (map00710)
Metabolic pathways (map01100)
Biosynthesis of secondary metabolites (map01110)
Microbial metabolism in diverse environments (map01120)
Carbon metabolism (map01200)
Biosynthesis of amino acids (map01230)

Modules:
Glycolysis (Embden-Meyerhof pathway), glucose => pyruvate (M00001)
Glycolysis, core module involving three-carbon compounds (M00002)
Gluconeogenesis, oxaloacetate => fructose-6P (M00003)
Reductive pentose phosphate cycle (Calvin cycle) (M00165)
Semi-phosphorylative Entner-Doudoroff pathway, gluconate => glycerate-3P (M00308)
Galactonate degradation, De Ley-Doudoroff pathway, galactonate => glycerate-3P (M00552)

Functional classification:
Enzymes > 1. Oxidoreductases > 1.2  Acting on the aldehyde or oxo group of donors > 1.2.1  With NAD+ or NADP+ as acceptor > 1.2.1.59  glyceraldehyde-3-phosphate dehydrogenase (NAD(P)+) (phosphorylating)

Genes in model organisms:
Bacillus subtilis subsp. subtilis 168: gapB
Synechocystis sp. PCC 6803: gap2

Cross-references:
COG: COG0057
GO: 0043891

References:
Valverde F et al. Functional complementation of an Escherichia coli gap mutant supports an amphibolic role for NAD(P)-dependent glyceraldehyde-3-phosphate dehydrogenase of Synechocystis sp. strain PCC 6803. J Bacteriol 179:4513-22 (1997) PMID:9226260
Koksharova O et al. Genetic and biochemical evidence for distinct key functions of two highly divergent GAPDH genes in catabolic and anabolic carbon flow of the cyanobacterium Synechocystis sp. PCC 6803. Plant Mol Biol 36:183-94 (1998) PMID:9484473
Fillinger S et al. Two glyceraldehyde-3-phosphate dehydrogenases with opposite physiological roles in a nonphotosynthetic bacterium. J Biol Chem 275:14031-7 (2000) doi:10.1074/jbc.275.19.14031
